OPN1MW3: pathway-derived functional interactions
Reactome functional interaction network. Organism: Homo sapiens.

OPN1MW3 is functionally linked, without direction, to [same complex, same reaction] GNAT1, GNAT2, GNB1, GNG2.
OPN1MW3 is functionally linked, without direction, to [same reaction] OPN1LW, OPN1SW, RHO.